Reaction catalysed:
- riboflavin + ATP = FMN + ADP + H(+)
Rhea reactions: riboflavin + ATP = FMN + ADP + H(+) (RHEA:14357)
Cofactors recorded on its proteins: Mg(2+) (22), Zn(2+) (22), a divalent metal cation (1)
Pathways recorded on its proteins:
- Cofactor biosynthesis; FMN biosynthesis; FMN from riboflavin (ATP route) (41)
- Cofactor biosynthesis; FAD biosynthesis; FAD from FMN (17)

Swiss-Prot proteins (42 in 41 organisms):
- Arabidopsis thaliana (Mouse-ear cress): FHY (Q84MD8)
- Aspergillus clavatus (strain ATCC 1007 / CBS 513.65 / DSM 816 / NCTC 3887 / NRRL 1 / QM 1276 / 107): fmn1 (A1C603)
- Aspergillus fischeri (strain ATCC 1020 / DSM 3700 / CBS 544.65 / FGSC A1164 / JCM 1740 / NRRL 181 / WB 181) (Neosartorya fischeri): fmn1 (A1DG00)
- Aspergillus fumigatus (strain ATCC MYA-4609 / CBS 101355 / FGSC A1100 / Af293) (Neosartorya fumigata): fmn1 (Q4WHD2)
- Aspergillus nidulans (strain FGSC A4 / ATCC 38163 / CBS 112.46 / NRRL 194 / M139) (Emericella nidulans): fmn1 (Q5AW61)
- Aspergillus niger (strain ATCC MYA-4892 / CBS 513.88 / FGSC A1513): fmn1 (A2QFH1)
- Aspergillus oryzae (strain ATCC 42149 / RIB 40) (Yellow koji mold): fmn1 (Q2UMM4)
- Aspergillus terreus (strain NIH 2624 / FGSC A1156): fmn1 (Q0CHR1)
- Bacillus subtilis (strain 168): ribC (P54575), ribR (P94465)
- Buchnera aphidicola subsp. Acyrthosiphon pisum (strain APS) (Acyrthosiphon pisum symbiotic bacterium): ribF (P57250)
- Buchnera aphidicola subsp. Schizaphis graminum (strain Sg): ribF (Q8K9Z1)
- Candida glabrata (strain ATCC 2001 / BCRC 20586 / JCM 3761 / NBRC 0622 / NRRL Y-65 / CBS 138) (Yeast) (Nakaseomyces glabratus): FMN1 (Q6FM49)
- Chaetomium globosum (strain ATCC 6205 / CBS 148.51 / DSM 1962 / NBRC 6347 / NRRL 1970) (Soil fungus): FMN1 (P0C5D9)
- Corynebacterium ammoniagenes (Brevibacterium ammoniagenes): ribF (Q59263)
- Devosia riboflavina: JP75_10510 (A0A087M355)
- Drosophila melanogaster (Fruit fly): Rfk (O76206)
- Eremothecium gossypii (strain ATCC 10895 / CBS 109.51 / FGSC 9923 / NRRL Y-1056) (Yeast) (Ashbya gossypii): FMN1 (Q75DY2)
- Escherichia coli (strain K12): ribF (P0AG40)
- Escherichia coli O157:H7: ribF (P0AG42)
- Escherichia coli O6:H1 (strain CFT073 / ATCC 700928 / UPEC): ribF (P0AG41)
- Geobacillus thermodenitrificans (strain NG80-2): ribF (A4IT50)
- Haemophilus influenzae (strain ATCC 51907 / DSM 11121 / KW20 / Rd): ribF (P44957)
- Homo sapiens (Human): RFK (Q969G6)
- Kluyveromyces lactis (strain ATCC 8585 / CBS 2359 / DSM 70799 / NBRC 1267 / NRRL Y-1140 / WM37) (Yeast) (Candida sphaerica): FMN1 (Q6CT57)
- Listeria monocytogenes serovar 1/2a (strain ATCC BAA-679 / EGD-e): ribCF (Q8Y7F2)
- Lodderomyces elongisporus (strain ATCC 11503 / CBS 2605 / JCM 1781 / NBRC 1676 / NRRL YB-4239) (Yeast) (Saccharomyces elongisporus): FMN1 (A5E1A0)
- Meyerozyma guilliermondii (strain ATCC 6260 / CBS 566 / DSM 6381 / JCM 1539 / NBRC 10279 / NRRL Y-324) (Yeast) (Candida guilliermondii): FMN1 (A5DAH9)
- Mus musculus (Mouse): Rfk (Q8CFV9)
- Mycoplasmoides gallisepticum (strain R(low / passage 15 / clone 2)) (Mycoplasma gallisepticum): ribF/mnmA (Q7NBZ0)
- Mycoplasmoides genitalium (strain ATCC 33530 / DSM 19775 / NCTC 10195 / G37) (Mycoplasma genitalium): ribF (P47391)
- Mycoplasmoides pneumoniae (strain ATCC 29342 / M129 / Subtype 1) (Mycoplasma pneumoniae): ribF (P75587)
- Neurospora crassa (strain ATCC 24698 / 74-OR23-1A / CBS 708.71 / DSM 1257 / FGSC 987): fmn1 (Q6M923)
- Pseudomonas fluorescens: ribF (P22990)
- Pyricularia oryzae (strain 70-15 / ATCC MYA-4617 / FGSC 8958) (Rice blast fungus) (Magnaporthe oryzae): FMN1 (A4QQ05)
- Rhodococcus opacus (Nocardia opaca): ribF (O84990)
- Saccharomyces cerevisiae (strain ATCC 204508 / S288c) (Baker's yeast): FMN1 (Q03778)
- Scheffersomyces stipitis (strain ATCC 58785 / CBS 6054 / NBRC 10063 / NRRL Y-11545) (Yeast) (Pichia stipitis): FMN1 (A3M0C9)
- Schizosaccharomyces pombe (strain 972 / ATCC 24843) (Fission yeast): fmn1 (O74866)
- Shigella flexneri: ribF (P0AG43)
- Synechocystis sp. (strain ATCC 27184 / PCC 6803 / Kazusa): ribF (P73651)
- Yarrowia lipolytica (strain CLIB 122 / E 150) (Yeast) (Candida lipolytica): FMN1 (Q6CG11)

This is EC 2.7.1.26, riboflavin kinase.
Other names: flavokinase; RFK
Class: Transferases (EC 2.-.-.-) > Transferring phosphorus-containing groups (EC 2.7.-.-) > Phosphotransferases with an alcohol group as acceptor (EC 2.7.1.-)
Comments:
- The cofactors FMN and FAD participate in numerous processes in all organisms, including mitochondrial electron transport, photosynthesis, fatty-acid oxidation, and metabolism of vitamin B6, vitamin B12 and folates.
- While monofunctional riboflavin kinase is found in eukaryotes, some bacteria have a bifunctional enzyme that exhibits both this activity and that of EC 2.7.7.2.
- In Bacillus subtilis, ATP can be replaced by other phosphate donors but with decreasing enzyme activity in the order ATP > dATP > CTP > UTP.
